SCO6281, Oxidoreductase (MITE MITE0000339; uniprot Q93S08, genpept CAC37882.1)

Organism: Streptomyces coelicolor A3(2)
Cluster: coelimycin P1 (MIBiG BGC0000038)

Reaction 1: monooxygenation. Putatively responsible for oxygenation of compound 7 to compound 8 in the biosynthesis of coelimycin P1 (Scheme 1)
  C/C=C/C1OC1C1OC1[C@@H](O)/C=C\CCN => CC=CC1OC1C1OC1C1(O)C=CCCN1 [intermediate]
  reaction SMARTS: [#6:1]-[#6:2]=[#6:3]-[#6:4]1-[#6:6](-[#6:7]2-[#6:9](-[#6@:10](-[#6:12]=[#6:13]-[#6:14]-[#6:15]-[#7:16])\[#8:11])-[#8:8]-2)-[#8:5]-1>>[#6:12]1=[#6:13]-[#6:14]-[#6:15]-[#7:16]-[#6:10]-1(-[#6:9]1-[#6:7](-[#6:6]2-[#6:4](-[#6:3]=[#6:2]-[#6:1])-[#8:5]-2)-[#8:8]-1)-[#8:11]
  evidence: Knock-out studies; doi:10.1039/C2SC20410J

References: doi:10.1039/C2SC20410J